Pathway: isopentenyl diphosphate biosynthesis via DXP pathway
Organism: Treponema pallidum subsp. pallidum (strain SS14)

Class: Isoprenoid biosynthesis

Sub-pathway: isopentenyl diphosphate from 1-deoxy-D-xylulose 5-phosphate
Step 3 of 6: 4-diphosphocytidyl-2-C-methyl-D-erythritol kinase, gene ispE (TPASS_0371), UniProt B2S2W8, EC 2.7.1.148
  4-CDP-2-C-methyl-D-erythritol + ATP = 4-CDP-2-C-methyl-D-erythritol 2-phosphate + ADP + H(+) [RHEA:18437]
  Function: Catalyzes the phosphorylation of the position 2 hydroxy group of 4-diphosphocytidyl-2C-methyl-D-erythritol.
  Evidence for the pathway: by sequence model
Step 6 of 6: 4-hydroxy-3-methylbut-2-enyl diphosphate reductase, gene ispH (TPASS_0547), UniProt B2S3D9, EC 1.17.7.4
  isopentenyl diphosphate + 2 oxidized [2Fe-2S]-[ferredoxin] + H2O = (2E)-4-hydroxy-3-methylbut-2-enyl diphosphate + 2 reduced [2Fe-2S]-[ferredoxin] + 2 H(+) [RHEA:24488]
  dimethylallyl diphosphate + 2 oxidized [2Fe-2S]-[ferredoxin] + H2O = (2E)-4-hydroxy-3-methylbut-2-enyl diphosphate + 2 reduced [2Fe-2S]-[ferredoxin] + 2 H(+) [RHEA:24825]
  Cofactors: [4Fe-4S] cluster
  Evidence for the pathway: by sequence model
